MNXR185890: tRNA-5-methyluridine(54) 2-sulfurtransferase

Reaction: a 5-methyl-2-thiouracil54 in tRNA + diphosphate + C-terminal Gly-Gly residue + AMP = ATP + tRNA-containing-5Me-uridine54 + Thiocarboxyadenylated-ThiS-Proteins + H2O
Not balanced or not checked.
Compounds:
- a 5-methyl-2-thiouracil54 in tRNA (MNXM1101093; metacycM:5-Methyl-2-thiouracil54-in-tRNA), C10H12N2O11P2S*2, charge -2, SMILES [*]OP(=O)([O-])OC[C@H]1O[C@@H](N2C=C(C)C(=O)NC2=S)[C@H](O)[C@@H]1OP(=O)([O-])O[*]
- diphosphate (MNXM11; chebi:33019), HO7P2, charge -3, SMILES [H]OP(=O)([O-])OP(=O)([O-])[O-]
- C-terminal Gly-Gly residue (MNXM727945; chebi:90778), C4H6N2O3*, charge -1, SMILES [*]NCC(=O)NCC(=O)[O-]
- AMP (MNXM728294; chebi:456215), C10H12N5O7P, charge -2, SMILES NC1=NC=NC2=C1N=CN2[C@@H]1O[C@H](COP(=O)([O-])[O-])[C@@H](O)[C@H]1O
- ATP (MNXM3; chebi:30616), C10H12N5O13P3, charge -4, SMILES NC1=NC=NC2=C1N=CN2[C@@H]1O[C@H](COP(=O)([O-])OP(=O)([O-])OP(=O)([O-])[O-])[C@@H](O)[C@H]1O
- tRNA-containing-5Me-uridine54 (MNXM728426; seedM:cpd28574), C10H12N2O12P2*2, charge -2, SMILES [*]OP(=O)([O-])OC[C@H]1O[C@@H](N2C=C(C)C(=O)NC2=O)[C@H](O)[C@@H]1OP(=O)([O-])O[*]
- Thiocarboxyadenylated-ThiS-Proteins (MNXM730271; seedM:cpd28259), C4H7N2O2S*, charge 0, SMILES [*][NH2+]CC(=O)NCC(=O)[S-]
- H2O (WATER; mnx:WATER), H2O, charge 0, SMILES [H]O[H]
EC numbers: 2.8.1.15 (tRNA-5-methyluridine(54) 2-sulfurtransferase)

The same reaction in each source database:
- ModelSEED rxn44709: H2O + ATP + Thiocarboxyadenylated-ThiS-Proteins + tRNA-containing-5Me-uridine54 = PPi + AMP + 2 H+ + Thi-S + 5-Methyl-2-thiouracil54-in-tRNA
